glutamate-5-semialdehyde dehydrogenase (gamma-glutamyl phosphate reductase, PRO2, UniProt P54885)

Organism: Saccharomyces cerevisiae S288C
EC: 1.2.1.41
Copies in the complex: 4

Function
Catalyzes the NADPH dependent reduction of L-gamma-glutamyl 5-phosphate into L-glutamate 5-semialdehyde and phosphate. The product spontaneously undergoes cyclization to form 1-pyrroline-5-carboxylate.

Reactions catalysed
L-Glutamic acid 5-phosphate + Hydrogen Ion + NADPH => L-Glutamic γ-semialdehyde + NADP + Phosphate